# transcription initiation factor TFIIE subunit beta
KEGG ortholog K03137
Symbol: TFIIE2, GTF2E2, TFA2

## Pathways
  Basal transcription factors (map03022)
  Viral carcinogenesis (map05203)

## Diseases
  Trichothiodystrophy (H00866)

## Functional classification
  KEGG Orthology (KO) > Brite Hierarchies > Protein families: genetic information processing > Transcription machinery
  Transcription machinery > Eukaryotic type > RNA polymerase II system > Basal transcription factors > TFIIE

## Genes in model organisms
  Homo sapiens (human): GTF2E2
  Mus musculus (house mouse): Gtf2e2
  Drosophila melanogaster (fruit fly): TfIIEbeta
  Caenorhabditis elegans (nematode): gtf-2E2
  Saccharomyces cerevisiae (budding yeast): TFA2
  Arabidopsis thaliana (thale cress): AT4G20330, AT4G21010
  Rattus norvegicus (rat): Gtf2e2
  Danio rerio (zebrafish): gtf2e2
  Schizosaccharomyces pombe (fission yeast): tfa2
  Oryza sativa japonica (Japanese rice): 4331801, 4348554

## Cross-references
  GO: 0016251

## References
  Tanaka A et al. Central forkhead domain of human TFIIE beta plays a primary role in binding double-stranded DNA at transcription initiation. Genes Cells 14:395-405 (2009) doi:10.1111/j.1365-2443.2008.01278.x
